Organism: Homo sapiens

Subunits
ARF GTPase-activating protein GIT1 (GIT1, UniProt Q9Y2X7). GTPase-activating protein for the ADP ribosylation factor family. May serve as a scaffold to bring together molecules to form signaling modules controlling vesicle trafficking, adhesion and cytoskeletal organization. Increases the speed of cell migration, as well as the size and rate of formation of protrusions, possibly by targeting PAK1 to adhesions and the leading edge of lamellipodia. Sequesters inactive non-tyrosine-phosphorylated paxillin in cytoplasmic complexes. Involved in the regulation of cytokinesis; the function may involve SDCCAG3 and PTPN13 (By similarity).
Integrin alpha-4 (ITGA4, UniProt P13612). Integrins alpha-4/beta-1 (VLA-4) and alpha-4/beta-7 are receptors for fibronectin. They recognize one or more domains within the alternatively spliced CS-1 and CS-5 regions of fibronectin. They are also receptors for VCAM1. Integrin alpha-4/beta-1 recognizes the sequence Q-I-D-S in VCAM1. Integrin alpha-4/beta-7 is also a receptor for MADCAM1. It recognizes the sequence L-D-T in MADCAM1. On activated endothelial cells integrin VLA-4 triggers homotypic aggregation for most VLA-4-positive leukocyte cell lines. It may also participate in cytolytic T-cell interactions with target cells.
Paxillin (PXN, UniProt P49023). Cytoskeletal protein involved in actin-membrane attachment at sites of cell adhesion to the extracellular matrix (focal adhesion).

Enzyme or complex: ITGA4-PXN-GIT1 complex